Compound: Gallotannin
KEGG compound C17458
Also called: 1,3,6-Tri-o-galloyl-beta-D-glucose

## Properties
  Formula: C27H24O18
  Exact mass: 636.0963
  Mol weight: 636.47

## Cross-references
  CAS: 18483-17-5
  PubChem: 96023806
